Caption: Demonstrates the schematic diagram of pLysRS-Ap4A signaling in mast cell activation. Our pioneering work demonstrated, following physiological stimulation in the mast cell, the activated ERK-mediated phosphorylation of 207 serine lysyl-tRNA synthetase (LysRS), which is one of the components of the multi-synthetase–cytosolic complex. This confirmational change in the LysRS enzyme causes its dissociation from its complex and catalysis in the synthesis of Ap4A. This Ap4A acts as a 2nd messenger and binds specifically to Hint1 in the nucleus. This change in confirmation causes its dissociation from the transcription factor MITF, which is now able to activate its target genes of MITF that are involved in cell proliferation, migration, allergic inducer, etc.
Paper: The pLysRS-Ap4A Pathway in Mast Cells Regulates the Switch from Host Defense to a Pathological State. Sharmila Govindaraj, et al. Int J Mol Sci. 2021 Jun;22(11):5620. PMC8198065, F1
Pathway figure: PLysRS-Ap4A Pathway in Mast Cells Regulates the Switch from Host Defense to a Pathological State
